# Signaling by Retinoid acid
Organism: Homo sapiens
Source: CellPhoneDB v5

Ligand -> receptor pairs (+ joins subunits):
1. RARRES2 -> CCRL2 (ligand-receptor)
2. RARRES2 -> GPR1 (ligand-receptor)
3. RARRES2 -> CMKLR1 (ligand-receptor)

Ligand-side genes: RARRES2 (Retinoic acid receptor responder protein 2)
Receptor genes: CCRL2 (C-C chemokine receptor-like 2); CMKLR1 (Chemerin-like receptor 1); GPR1